MNXR107405: polynucleotide 3'-phosphohydrolase

Reaction: polynucleotide (MNXM162987) + 2 H(+) (MNXM1) + phosphate (MNXM9) = 3'-Phosphopolynucleotide (MNXM39835) + H2O (WATER)
Mass and charge balanced.
Compounds:
- polynucleotide (MNXM162987; chebi:15986), C15H25O16P2*3, charge 0, SMILES [*][C@@H]1O[C@H](COP(=O)(O)O[C@H]2[C@@H](O)[C@H]([*])O[C@@H]2COP(=O)(O)O[C@H]2[C@@H](O)[C@H]([*])O[C@@H]2CO)[C@@H](O)[C@H]1O
- H(+) (MNXM1; mnx:PROTON), H, charge 1, SMILES [H+]
- phosphate (MNXM9; chebi:43474), HO4P, charge -2, SMILES [H]OP(=O)([O-])[O-]
- 3'-Phosphopolynucleotide (MNXM39835; keggC:C03463), C15H26O19P3*3, charge 0, SMILES [*][C@@H]1O[C@H](COP(=O)(O)O[C@H]2[C@@H](O)[C@H]([*])O[C@@H]2COP(=O)(O)O[C@H]2[C@@H](O)[C@H]([*])O[C@@H]2CO)[C@@H](OP(=O)(O)O)[C@H]1O
- H2O (WATER; mnx:WATER), H2O, charge 0, SMILES [H]O[H]
EC numbers: 3.1.3.32 (polynucleotide 3'-phosphatase)

The same reaction in each source database:
- KEGG R02248 (polynucleotide 3'-phosphohydrolase): 3'-Phosphopolynucleotide + H2O <=> Polynucleotide + Orthophosphate
- ModelSEED rxn06142 (Polynucleotide 3'-phosphohydrolase; R02248): H2O + 3'-Phosphopolynucleotide = Phosphate + Polynucleotide
